Pathway: chlorophyll biosynthesis
Organism: Picosynechococcus sp. (strain ATCC 27264 / PCC 7002 / PR-6) (Agmenellum quadruplicatum)

Class: Porphyrin-containing compound metabolism

Member: Glutamyl-tRNA reductase, gene hemA (SYNPCC7002_A1302), UniProt B1XLK6, EC 1.2.1.70
  (S)-4-amino-5-oxopentanoate + tRNA(Glu) + NADP(+) = L-glutamyl-tRNA(Glu) + NADPH + H(+) [RHEA:12344]
  Function: Catalyzes the NADPH-dependent reduction of glutamyl-tRNA(Glu) to glutamate 1-semialdehyde (GSA).
  Evidence for the pathway: by sequence model
Member: Glutamate-1-semialdehyde 2,1-aminomutase, gene hemL (SYNPCC7002_A2206), UniProt B1XIT5, EC 5.4.3.8
  (S)-4-amino-5-oxopentanoate = 5-aminolevulinate [RHEA:14265]
  Cofactors: pyridoxal 5'-phosphate
  Location: Cytoplasm
  Evidence for the pathway: by sequence model
